Lineage-Restricted Regulation of SCD and Fatty Acid Saturation by MITF Controls Melanoma Phenotypic Plasticity.
Source: Biofactoid, through Pathway Commons. Organism: Homo sapiens.
These relations were computed from reaction records, so a cited paper may support only one of the underlying steps.

Binary relations derived from the pathway's reactions:
MITF controls expression of SCD.

Genes (2): MITF, SCD